capsanthin and capsorubin biosynthesis

Source: MetaCyc pathway diagram

Identifier: PWY-5174

Processes:
1. antheraxanthin + O2 + 2 a reduced ferredoxin [iron-sulfur] cluster + 2 H+ => H2O + 2 an oxidized ferredoxin [iron-sulfur] cluster + violaxanthin
   catalysed by: 53522; zeaxanthin epoxidase; zeaxanthin epoxidase [chloroplast]
2. violaxanthin => capsorubin
   catalysed by: capsanthin-capsorubin synthase
3. antheraxanthin => capsanthin
   catalysed by: capsanthin-capsorubin synthase
